IMP biosynthesis via de novo pathway in Chlorobaculum tepidum (strain ATCC 49652 / DSM 12025 / NBRC 103806 / TLS) (Chlorobium tepidum)

Class: Purine metabolism

Sub-pathway: 5-amino-1-(5-phospho-D-ribosyl)imidazole-4-carboxamide from 5-amino-1-(5-phospho-D-ribosyl)imidazole-4-carboxylate
Step 1 of 2: Phosphoribosylaminoimidazole-succinocarboxamide synthase, gene purC (CT0960), UniProt Q8KDT4, EC 6.3.2.6
  5-amino-1-(5-phospho-D-ribosyl)imidazole-4-carboxylate + L-aspartate + ATP = (2S)-2-[5-amino-1-(5-phospho-beta-D-ribosyl)imidazole-4-carboxamido]succinate + ADP + phosphate + 2 H(+) [RHEA:22628]
  Evidence for the pathway: by sequence model

Sub-pathway: 5-formamido-1-(5-phospho-D-ribosyl)imidazole-4-carboxamide from 5-amino-1-(5-phospho-D-ribosyl)imidazole-4-carboxamide (10-formyl THF route)
Step 1 of 1: Bifunctional purine biosynthesis protein PurH, gene purH (CT0320), UniProt Q8KFK6, EC 2.1.2.3, 3.5.4.10
  (6R)-10-formyltetrahydrofolate + 5-amino-1-(5-phospho-beta-D-ribosyl)imidazole-4-carboxamide = 5-formamido-1-(5-phospho-D-ribosyl)imidazole-4-carboxamide + (6S)-5,6,7,8-tetrahydrofolate [RHEA:22192]
  IMP + H2O = 5-formamido-1-(5-phospho-D-ribosyl)imidazole-4-carboxamide [RHEA:18445]
  Evidence for the pathway: by sequence model

Sub-pathway: IMP from 5-formamido-1-(5-phospho-D-ribosyl)imidazole-4-carboxamide
Step 1 of 1: Bifunctional purine biosynthesis protein PurH, gene purH (CT0320), UniProt Q8KFK6, EC 2.1.2.3, 3.5.4.10
  (6R)-10-formyltetrahydrofolate + 5-amino-1-(5-phospho-beta-D-ribosyl)imidazole-4-carboxamide = 5-formamido-1-(5-phospho-D-ribosyl)imidazole-4-carboxamide + (6S)-5,6,7,8-tetrahydrofolate [RHEA:22192]
  IMP + H2O = 5-formamido-1-(5-phospho-D-ribosyl)imidazole-4-carboxamide [RHEA:18445]
  Evidence for the pathway: by sequence model

Sub-pathway: N(1)-(5-phospho-D-ribosyl)glycinamide from 5-phospho-alpha-D-ribose 1-diphosphate
Step 2 of 2: Phosphoribosylamine--glycine ligase, gene purD (CT1674), UniProt Q8KBV8, EC 6.3.4.13
  5-phospho-beta-D-ribosylamine + glycine + ATP = N(1)-(5-phospho-beta-D-ribosyl)glycinamide + ADP + phosphate + H(+) [RHEA:17453]
  Cofactors: Mg(2+), Mn(2+)
  Evidence for the pathway: by sequence model

Sub-pathway: N(2)-formyl-N(1)-(5-phospho-D-ribosyl)glycinamide from N(1)-(5-phospho-D-ribosyl)glycinamide (formate route)
Step 1 of 1: Formate-dependent phosphoribosylglycinamide formyltransferase, gene purT (CT1060), UniProt Q8KDJ0, EC 6.3.1.21
  N(1)-(5-phospho-beta-D-ribosyl)glycinamide + formate + ATP => N(2)-formyl-N(1)-(5-phospho-beta-D-ribosyl)glycinamide + ADP + phosphate + H(+) [RHEA:24829]
  Evidence for the pathway: by sequence model

Sub-pathway: 5-amino-1-(5-phospho-D-ribosyl)imidazole from N(2)-formyl-N(1)-(5-phospho-D-ribosyl)glycinamide
Step 1 of 2: Phosphoribosylformylglycinamidine synthase subunit PurL, gene purL (CT1240), UniProt Q8KD17, EC 6.3.5.3
  N(2)-formyl-N(1)-(5-phospho-beta-D-ribosyl)glycinamide + L-glutamine + ATP + H2O = 2-formamido-N(1)-(5-O-phospho-beta-D-ribosyl)acetamidine + L-glutamate + ADP + phosphate + H(+) [RHEA:17129]
  Location: Cytoplasm
  Function: Part of the phosphoribosylformylglycinamidine synthase complex involved in the purines biosynthetic pathway. Catalyzes the ATP-dependent conversion of formylglycinamide ribonucleotide (FGAR) and glutamine to yield formylglycinamidine ribonucleotide (FGAM) and glutamate. The FGAM synthase complex is composed of three subunits. PurQ produces an ammonia molecule by converting glutamine to glutamate. PurL transfers the ammonia molecule to FGAR to form FGAM in an ATP-dependent manner. PurS interacts with PurQ and PurL and is thought to assist in the transfer of the ammonia molecule from PurQ to PurL.
  Evidence for the pathway: by sequence model
Step 1 of 2: Phosphoribosylformylglycinamidine synthase subunit PurQ, gene purQ (CT1338), UniProt Q8KCS5, EC 6.3.5.3, 3.5.1.2
  N(2)-formyl-N(1)-(5-phospho-beta-D-ribosyl)glycinamide + L-glutamine + ATP + H2O = 2-formamido-N(1)-(5-O-phospho-beta-D-ribosyl)acetamidine + L-glutamate + ADP + phosphate + H(+) [RHEA:17129]
  L-glutamine + H2O = L-glutamate + NH4(+) [RHEA:15889]
  Location: Cytoplasm
  Function: Part of the phosphoribosylformylglycinamidine synthase complex involved in the purines biosynthetic pathway. Catalyzes the ATP-dependent conversion of formylglycinamide ribonucleotide (FGAR) and glutamine to yield formylglycinamidine ribonucleotide (FGAM) and glutamate. The FGAM synthase complex is composed of three subunits. PurQ produces an ammonia molecule by converting glutamine to glutamate. PurL transfers the ammonia molecule to FGAR to form FGAM in an ATP-dependent manner. PurS interacts with PurQ and PurL and is thought to assist in the transfer of the ammonia molecule from PurQ to PurL.
  Evidence for the pathway: by sequence model
